Organism: Homo sapiens
Modification: phosphorylation

Substrates and sites (the sources may list a subunit or partner of the modifying enzyme):
ABCB1: Ser661 [HPRD, PhosphoSite, phosphoELM]; Ser667 [HPRD, PhosphoSite, phosphoELM]; Ser671 [HPRD, PhosphoSite, phosphoELM]
ADAM17: Thr735 [PhosphoSite, phosphoELM]
ADAP1: Ser87 [HPRD, KEA, PhosphoSite, SIGNOR; PMID 12893243]; Thr276 [HPRD, KEA, PhosphoSite, SIGNOR; PMID 12893243]
ADD2: Ser713 [HPRD, PhosphoSite, phosphoELM]; Ser726 [HPRD, PhosphoSite, phosphoELM]
ADD3: Ser693 [HPRD, PhosphoSite, phosphoELM]
ADRA2A: Ser247 [HPRD, PhosphoSite, phosphoELM]
ALDH2: Thr202 [PhosphoSite, SIGNOR; PMID 28056995]; Ser296 [PhosphoSite, SIGNOR; PMID 28056995]; Thr429 [PhosphoSite, SIGNOR; PMID 28056995]
ANXA1: Thr24 [phosphoELM]; Ser27 [HPRD, PhosphoSite, phosphoELM]; Ser28 [PhosphoSite, phosphoELM]
ANXA2: Ser44 [HPRD, PhosphoSite, phosphoELM]
APLP2: Thr723 [HPRD, PhosphoSite, phosphoELM]
AQP1: Thr157 [PhosphoSite, phosphoELM]; Thr239 [PhosphoSite, phosphoELM]
ASGR2: Ser12 [HPRD, PhosphoSite, phosphoELM]
ATF2: Thr52 [PhosphoSite, REACH, SIGNOR, Sparser; PMID 22304920, 24357804, 24727247, 25545367, 25728676, 30497386]; Ser340 [PhosphoSite, phosphoELM]; Ser367 [PhosphoSite, phosphoELM]
AURKB: Ser227 [PhosphoSite]
BAD: Ser75 [HPRD, PhosphoSite, SIGNOR, Sparser, phosphoELM; PMID 20179209]; Ser99 [HPRD, PhosphoSite, SIGNOR, phosphoELM; PMID 20179209]; Ser118 [HPRD, PhosphoSite, SIGNOR, phosphoELM; PMID 20179209]
BDKRB2: Ser373 [HPRD, PhosphoSite, phosphoELM]
CANX: Ser583 [HPRD, PhosphoSite, phosphoELM]
CASR: Thr898 [HPRD, PhosphoSite, phosphoELM]
CD3G: Ser148 [PhosphoSite, phosphoELM]
CD44: Ser291 [phosphoELM]
CFTR: Ser686 [HPRD, PhosphoSite, phosphoELM]; Ser790 [HPRD, PhosphoSite, phosphoELM]
CHAT: Ser440 [KEA, PhosphoSite; PMID 15381704]; Ser464 [SIGNOR; PMID 15381704]; Ser465 [SIGNOR; PMID 15381704]; Ser476 [KEA, PhosphoSite; PMID 15381704]; Ser558 [HPRD, KEA, PhosphoSite, SIGNOR; PMID 15381704]; Ser594 [HPRD, KEA, PhosphoSite, SIGNOR; PMID 15381704]
CNP: Ser9 [PhosphoSite, phosphoELM]
CORO1B: Ser2 [PhosphoSite]
CREB1: Ser133 [HPRD, PhosphoSite, phosphoELM]
CREBBP: Ser437 [HPRD, PhosphoSite, phosphoELM]
CTNND1: Ser268 [HPRD, PhosphoSite, REACH, SIGNOR, phosphoELM; PMID 21251911, 23542175, 27516388]
CYTH1: Ser394 [HPRD, PhosphoSite, phosphoELM]; Thr395 [HPRD, PhosphoSite, phosphoELM]
CYTH2: Ser392 [HPRD, PhosphoSite, phosphoELM]
DAB2: Ser24 [HPRD, PhosphoSite, phosphoELM]
DDX5: Ser557 [HPRD, phosphoELM]
EEF1A1: Thr432 [HPRD, PhosphoSite, phosphoELM]
EGFR: Thr678 [HPRD, PhosphoSite, REACH, Sparser, phosphoELM; PMID 23830194, 27016036]
EWSR1: Ser272 [HPRD, PhosphoSite, phosphoELM]
F3: Ser285 [HPRD, PhosphoSite, phosphoELM]; Ser290 [HPRD, PhosphoSite, phosphoELM]
FBXW7: Ser10 [PhosphoSite]; Ser18 [PhosphoSite]
FGA: Ser576 [HPRD, phosphoELM]; Ser577 [HPRD, phosphoELM]; Ser578 [HPRD, phosphoELM]; Ser618 [HPRD, PhosphoSite, phosphoELM]
FGFR1: Ser779 [PhosphoSite, SIGNOR; PMID 23564461]; Ser810 [PhosphoSite]
FGFR2: Ser782 [SIGNOR; PMID 23564461]
FSCN1: Ser39 [HPRD, PhosphoSite, phosphoELM]
GABRB1: Ser434 [phosphoELM]
GABRG2: Ser366 [KEA, SIGNOR, phosphoELM; PMID 1321150, 17875639]; Ser406 [HPRD, phosphoELM]
GAD1: Thr91 [HPRD, KEA, PhosphoSite, SIGNOR; PMID 15147202]
GFAP: Ser13 [HPRD, PhosphoSite, phosphoELM]; Ser17 [HPRD, PhosphoSite, phosphoELM]; Ser38 [HPRD, PhosphoSite, phosphoELM]
GJA1: Ser365 [SIGNOR; PMID 16474210]; Ser368 [HPRD, KEA, PhosphoSite, REACH, RLIMS-P, SIGNOR, Sparser, phosphoELM; PMID 10871288, 15534005, 18997087, 20118409, 32842488]; Ser369 [SIGNOR; PMID 16474210]; Ser373 [SIGNOR; PMID 16474210]
GJB1: Ser229 [HPRD, PhosphoSite, phosphoELM]; Ser233 [HPRD, PhosphoSite, phosphoELM]
GLS: Ser314 [PhosphoSite, SIGNOR; PMID 29515166]
GNA15: Ser336 [HPRD, PhosphoSite, phosphoELM]
GNAI2: Ser44 [PhosphoSite]; Ser144 [PhosphoSite]; Ser302 [PhosphoSite]
GNAZ: Ser16 [HPRD, PhosphoSite, phosphoELM]; Ser27 [HPRD, PhosphoSite, phosphoELM]
GRIA1: Ser859 [HPRD, PhosphoSite, phosphoELM]
GRIA4: Thr850 [HPRD, phosphoELM]; Ser862 [HPRD, PhosphoSite, phosphoELM]
GRIN1: Ser910 [HPRD, phosphoELM]; Ser911 [HPRD, PhosphoSite, phosphoELM]
GRM1: Thr695 [HPRD, phosphoELM]
GRM5: Ser840 [HPRD, KEA, SIGNOR; PMID 15894802]; Thr841 [SIGNOR; PMID 15894802]
GSK3A: Ser21 [HPRD, PhosphoSite, phosphoELM]
GSTP1: Ser43 [SIGNOR; PMID 15604283]; Ser185 [SIGNOR; PMID 15604283]
HAND1: Ser98 [HPRD, PhosphoSite, phosphoELM]; Thr107 [HPRD, phosphoELM]; Ser109 [HPRD, phosphoELM]
HES1: Ser37 [HPRD, PhosphoSite, phosphoELM]; Ser38 [HPRD, PhosphoSite, phosphoELM]
HMGN1: Ser21 [HPRD, PhosphoSite, phosphoELM]; Ser25 [HPRD, PhosphoSite, phosphoELM]
HSPB8: Ser14 [HPRD, PhosphoSite, phosphoELM]; Thr63 [HPRD, PhosphoSite, phosphoELM]
IKBKB: Ser177 [PhosphoSite, REACH, SIGNOR, Sparser; PMID 23123196, 26998110]
IL2RA: Ser268 [HPRD, PhosphoSite, phosphoELM]; Thr271 [HPRD, PhosphoSite, phosphoELM]
INSR: Thr1375 [HPRD, PhosphoSite, phosphoELM]
IQGAP1: Ser1443 [HPRD, KEA, PhosphoSite, SIGNOR, Sparser, phosphoELM; PMID 15355962, 15695813, 19295129, 21349850]
ITGB1: Thr788 [PhosphoSite]; Thr789 [PhosphoSite]
ITGB2: Ser745 [HPRD, PhosphoSite, phosphoELM]; Ser756 [HPRD, PhosphoSite, phosphoELM]; Thr758 [HPRD, PhosphoSite, phosphoELM]; Thr760 [HPRD, PhosphoSite, phosphoELM]
ITPKA: Thr311 [HPRD, PhosphoSite, phosphoELM]
KCNK3: Thr383 [PhosphoSite, SIGNOR; PMID 23229553]
KEAP1: Ser599 [PhosphoSite, Sparser; PMID 24127568]; Ser602 [PhosphoSite, Sparser; PMID 24127568]
KIR3DL1: Ser415 [PhosphoSite, SIGNOR; PMID 17911614]
KLF5: Ser153 [HPRD, PhosphoSite, phosphoELM]
KRT18: Ser53 [BEL-Large-Corpus, HPRD, KEA, PhosphoSite, SIGNOR, phosphoELM; PMID 1374067, 17924679, 18669648, 19007248, 20068231, 7523419, 15368451, 15212693]
LMNA: Ser5 [phosphoELM]; Thr199 [phosphoELM]; Ser403 [HPRD, PhosphoSite, phosphoELM]; Ser404 [HPRD, PhosphoSite, phosphoELM]; Thr416 [HPRD, PhosphoSite, phosphoELM]; Thr480 [phosphoELM]; Ser625 [HPRD, PhosphoSite, phosphoELM]
LMNB1: Ser396 [HPRD, PhosphoSite, phosphoELM]; Ser406 [PhosphoSite, phosphoELM]
MAPT: Ser258 [PhosphoSite]; Ser293 [PhosphoSite]; Ser324 [PhosphoSite, SIGNOR; PMID 10090741]; Ser352 [PhosphoSite]; Ser593 [HPRD, PhosphoSite, phosphoELM]; Ser628 [HPRD, PhosphoSite]; Ser659 [HPRD, PhosphoSite]; Ser687 [HPRD, PhosphoSite, phosphoELM]
MARCKS: Ser159 [HPRD, PhosphoSite, REACH, phosphoELM; PMID 19168130]; Ser163 [HPRD, PhosphoSite, REACH, phosphoELM; PMID 19168130]; Ser167 [HPRD, PhosphoSite, phosphoELM]; Ser170 [HPRD, PhosphoSite, phosphoELM]
MCU: Ser92 [PhosphoSite]
MEP1B: Ser687 [HPRD, PhosphoSite, phosphoELM]
MET: Ser985 [BEL-Large-Corpus, KEA, PhosphoSite, phosphoELM; PMID 15075332, 7925482, 8294430, 94124523, 15212693]; Ser1003 [HPRD, PhosphoSite, phosphoELM]
MIIP: Ser303 [PhosphoSite, REACH, SIGNOR, Sparser; PMID 29038521]
MYH9: Ser1916 [PhosphoSite, phosphoELM]
MYOD1: Thr115 [HPRD, PhosphoSite, phosphoELM]
NANOG: Thr78 [PhosphoSite, REACH; PMID 23708658]; Ser79 [PhosphoSite, REACH; PMID 23708658]; Ser135 [PhosphoSite, REACH; PMID 23708658]; Thr200 [PhosphoSite, REACH, SIGNOR, Sparser; PMID 23708658, 24727247]; Thr280 [PhosphoSite, REACH, SIGNOR, Sparser; PMID 23708658, 24727247]
NCF4: Thr154 [HPRD, PhosphoSite, phosphoELM]
NFE2L2: Ser40 [HPRD, PhosphoSite, phosphoELM]
NLRP5: Ser331 [SIGNOR; PMID 19542546]
NOS3: Thr495 [SIGNOR; PMID 24379783]
NPM1: Ser227 [HPRD, PhosphoSite, phosphoELM]
NREP: Ser59 [PhosphoSite, SIGNOR; PMID 16229809]; Ser103 [PhosphoSite]
NRGN: Ser36 [HPRD, PhosphoSite, phosphoELM]
NSF: Ser460 [REACH, SIGNOR, Sparser; PMID 20962217]; Thr461 [REACH, SIGNOR, Sparser; PMID 20962217]
OCLN: Ser340 [HPRD, PhosphoSite, phosphoELM]; Thr403 [PhosphoSite]; Thr404 [HPRD, PhosphoSite, SIGNOR, phosphoELM; PMID 21545357]; Thr424 [SIGNOR; PMID 21545357]; Thr438 [SIGNOR; PMID 21545357]
OPRD1: Ser344 [HPRD, KEA, SIGNOR, phosphoELM; PMID 11085981]
PAM: Ser930 [HPRD, PhosphoSite, phosphoELM]; Ser935 [HPRD, phosphoELM]
PEA15: Ser104 [HPRD, PhosphoSite, phosphoELM]
PLCB1: Ser887 [HPRD, PhosphoSite, phosphoELM]
PLEK: Ser113 [HPRD, PhosphoSite, phosphoELM]; Thr114 [HPRD, PhosphoSite, phosphoELM]; Ser117 [HPRD, PhosphoSite, phosphoELM]
PPP1R14A: Thr38 [HPRD, KEA, PhosphoSite, SIGNOR, phosphoELM; PMID 15003508, 11287002, 12030846, 12563012, 12604330, 15184667, 15665049, 32471307]
[this protein]: Ser234 [PhosphoSite, RLIMS-P; PMID 18237277]; Ser316 [HPRD, PhosphoSite, phosphoELM]; Ser368 [HPRD, PhosphoSite]; Thr703 [HPRD, KEA; PMID 11062054]; Ser729 [BEL-Large-Corpus, HPRD, KEA, PhosphoSite, RLIMS-P, Reactome, SIGNOR, phosphoELM; PMID 16810323, 18691976, 10945988, 11062054, 11964154, 12640464, 15212693, 15886222, 19512879]
PRKD1: Ser249 [HPRD, PhosphoSite, phosphoELM]; Ser738 [HPRD, PhosphoSite, phosphoELM]; Ser742 [HPRD, PhosphoSite, RLIMS-P, phosphoELM; PMID 12407104]
PRKD2: Ser706 [HPRD, KEA, PhosphoSite, SIGNOR, phosphoELM; PMID 12058027]; Ser710 [HPRD, KEA, PhosphoSite, SIGNOR, phosphoELM; PMID 12058027]; Ser876 [HPRD, KEA, PhosphoSite, SIGNOR, phosphoELM; PMID 12058027]
PTGER4: Ser259 [phosphoELM]; Ser354 [phosphoELM]; Ser430 [phosphoELM]; Thr433 [phosphoELM]; Ser460 [phosphoELM]; Ser484 [phosphoELM]
PTPN1: Ser378 [HPRD, PhosphoSite, phosphoELM]
PTPN12: Ser39 [HPRD, PhosphoSite, phosphoELM]; Ser435 [HPRD, PhosphoSite, phosphoELM]
PTPN7: Ser246 [SIGNOR; PMID 16479000]
PTPRC: Ser1009 [HPRD, PhosphoSite, phosphoELM]
RAB11A: Ser177 [PhosphoSite, SIGNOR; PMID 22188018]
RAB5A: Thr7 [PhosphoSite, REACH, Sparser; PMID 24872409, 27108380, 31781123]
RAF1: Ser499 [HPRD, PhosphoSite, phosphoELM]
RGS19: Thr201 [HPRD, PhosphoSite, phosphoELM]
RHOA: Thr127 [REACH, SIGNOR; PMID 24191200]
RPS6KB2: Ser473 [KEA, PhosphoSite, SIGNOR, phosphoELM; PMID 12529391]
SDC2: Ser187 [HPRD, PhosphoSite, phosphoELM]; Ser188 [HPRD, PhosphoSite, phosphoELM]
SHC1: Ser139 [SIGNOR; PMID 12052829]
SLC4A3: Ser67 [HPRD, KEA, RLIMS-P, SIGNOR, phosphoELM; PMID 11739292]
SLC6A2: Ser259 [PhosphoSite]
STAT3: Ser727 [HPRD, PhosphoSite, REACH, RLIMS-P, SIGNOR, Sparser, phosphoELM; PMID 16418226, 17583567, 19228372, 19567682, 20350291, 21406403, 21480396, 24703937, 27102301, 27679857]
TAGLN: Ser181 [HPRD, PhosphoSite, phosphoELM]
TFRC: Ser24 [HPRD, PhosphoSite, phosphoELM]
TICAM2: Ser16 [PhosphoSite, RLIMS-P, SIGNOR; PMID 16757566]
TNNI3: Ser44 [KEA, PhosphoSite, phosphoELM; PMID 12551921, 15134451, 2584239]
TOP2A: Ser29 [HPRD, PhosphoSite, phosphoELM]
TRPV1: Thr145 [HPRD, KEA, SIGNOR; PMID 14523239]; Ser502 [HPRD, KEA, PhosphoSite, REACH, SIGNOR, Sparser; PMID 11884385, 14523239, 18973552, 31051220, 33180962]; Thr705 [HPRD, KEA, PhosphoSite, SIGNOR, Sparser; PMID 14523239, 33180962]; Ser775 [HPRD, KEA, PhosphoSite, SIGNOR; PMID 14523239]; Ser801 [HPRD, KEA, PhosphoSite, REACH, SIGNOR, Sparser; PMID 11884385, 14523239, 16996800, 18973552, 21480900, 21515378, 26171233, 31051220]; Ser821 [HPRD, KEA, SIGNOR; PMID 14523239]
UGT1A7: Ser432 [PhosphoSite]
VPS72: Ser132 [phosphoELM]
XIAP: Ser87 [PhosphoSite]
XK: Ser63 [HPRD, phosphoELM]

Enzyme: PRKCE
Protein name: Protein kinase C epsilon type